Organism: Drosophila melanogaster
Source: miRTarBase
Content: experimentally tested microRNA to target interactions; genes are those of the organism named

Repressed targets with strong evidence (3):
- arm (armadillo): Luciferase reporter assay, Western blot (site auguuugcaauagaa); PMID 23821034
- imd (immune deficiency): Luciferase reporter assay, qRT-PCR (site GAACACGGGAUAUAUGUGCAAUA); PMID 38790230
- pan (pangolin): Luciferase reporter assay, Western blot (site auaagugcaauaauuauua); PMID 23821034

microRNA: dme-miR-313-3p
